MYO9B: pathway-derived functional interactions
Reactome functional interaction network. Organism: Homo sapiens.

- MYO9B acts on [catalysis] RHOB, RHOC.
- MYO9B is functionally linked, without direction, to [activation, catalysis, inhibition] RHOA.
- MYO9B is functionally linked, without direction, to [same complex, same reaction, shared input] ROBO1, SLIT2.